HEL1 (SGD:S000001725)
Organism: Saccharomyces cerevisiae S288C
Type: Gene Ontology causal activity model

Annotated activities:
- HEL1 acts in histone catabolic process [PMID 22570702]
- HEL1 has ubiquitin protein ligase activity; input HHF1; input HHF2 [PMID 22570702]
- HEL1 has zinc ion binding [PMID 30358795]
Other statements:
- HEL1 has no recorded location [GO_REF:0000015]